Organism: Bacillus anthracis

Sub-pathway: spermidine from putrescine
Step 1 of 1: Polyamine aminopropyltransferase 1, gene speE1 (BA_5619), UniProt Q81JT0, EC 2.5.1.16
  S-adenosyl 3-(methylsulfanyl)propylamine + putrescine = S-methyl-5'-thioadenosine + spermidine + H(+) [RHEA:12721]
  Location: Cytoplasm
  Evidence for the pathway: by sequence model
Step 1 of 1: Polyamine aminopropyltransferase 2, gene speE2 (BA_5445), UniProt Q81X05, EC 2.5.1.16
  S-adenosyl 3-(methylsulfanyl)propylamine + putrescine = S-methyl-5'-thioadenosine + spermidine + H(+) [RHEA:12721]
  Location: Cytoplasm
  Function: Catalyzes the irreversible transfer of a propylamine group from the amino donor S-adenosylmethioninamine (decarboxy-AdoMet) to putrescine (1,4-diaminobutane) to yield spermidine.
  Evidence for the pathway: by sequence model

Pathway: spermidine biosynthesis (amine and polyamine biosynthesis) in Bacillus anthracis.
